ArcAB Two-Component Signal Transduction System, quinone dependent

Organism: Escherichia coli K-12 MG1655
Source: EcoCyc 27.1

Identifier: PWY0-1505
Pathway class: Signal transduction pathways
Evidence: experimental
References: PMID 12366850, 15522865, 2964639

Summary:
The ArcAB two-component system is involved in the response to changing respiratory conditions of growth with a prominent role in the anaerobic repression of genes associated with aerobic metabolism. The system comprises ArcB - a membrane associated, redox sensitive kinase and phosphatase, and ArcA - a cytosolic transcription factor. Under anaerobiosis ArcB autophosphorylates and transphosphorylates ArcA via a four step His-Asp-His-Asp phosphorelay. Activated ArcA regulates the expression of numerous operons involved in respiratory and fermentative metabolism. During aerobiosis oxidised forms of quinone electron carriers signal the inhibition of ArcB autophosphorylation and ArcB acts as a specific phospho-ArcA phosphatase. The quinone-induced regulation of ArcB activity remains an area of active research (see for example [PMID 19933363, 24116043, 23645604, 27656164]).

Arc: Anoxic redox control

Reviews: [PMID 8412675, 9010748, 16771670, 7855430, 20946850]

Reactions in order:
1. ArcB-phospho-L-aspartate-576 [inner membrane] => sensor histidine kinase ArcB [inner membrane] + phosphate [in] (EC 3.1.3; RXN0-7332; location: inner membrane (sensu Actinobacteria))
   no enzyme is linked to this step in the database
2. ArcB-N-phospho-L-histidine-292 [membrane] => ArcB-phospho-L-aspartate-576 [membrane] (EC 2.7.99; ARCBTRANS-RXN; location: inner membrane)
   no enzyme is linked to this step in the database
3. DNA-binding transcriptional dual regulator ArcA [in] + ArcB-N-phospho-L-histidine-717 [membrane] <=> DNA-binding transcriptional dual regulator ArcA-phosphorylated [in] + sensor histidine kinase ArcB [membrane] (EC 2.7.99; RXN0-7333; location: inner membrane (sensu Gram-negative Bacteria))
   no enzyme is linked to this step in the database
4. ArcB-phospho-L-aspartate-576 [inner membrane] <=> ArcB-N-phospho-L-histidine-717 [inner membrane] (EC 2.7.99; RXN0-7304; location: inner membrane)
   no enzyme is linked to this step in the database
5. sensor histidine kinase ArcB [membrane] + ATP [in] => ArcB-N-phospho-L-histidine-292 [membrane] + ADP [in] (EC 2.7.13.3; RXN0-7336; location: inner membrane (sensu Gram-negative Bacteria))
   no enzyme is linked to this step in the database

Genes (2): arcA, arcB
